MNXR191307: RXN-10702.c

Reaction: NADH + 3-Oxo-OPC6-CoA = 3-oxo-2-(cis-2'-pentenyl)-cyclopentane-1-(3R-hydroxyhexanoyl)-CoA + 3 H(+) + NAD(+)
Mass and charge balanced.
Compounds:
- NADH (MNXM10; chebi:57945), C21H27N7O14P2, charge -2, SMILES NC(=O)C1=CN([C@@H]2O[C@H](COP(=O)([O-])OP(=O)([O-])OC[C@H]3O[C@@H](N4C=NC5=C4N=CN=C5N)[C@H](O)[C@@H]3O)[C@@H](O)[C@H]2O)C=CC1
- 3-Oxo-OPC6-CoA (MNXM731112; keggC:C16334), C37H58N7O19P3S, charge 0, SMILES CC/C=C\C[C@@H]1C(=O)CC[C@@H]1CCCC(=O)CC(=O)SCCNC(=O)CCNC(=O)[C@H](O)C(C)(C)COP(=O)(O)OP(=O)(O)OC[C@H]1O[C@@H](N2C=NC3=C2N=CN=C3N)[C@H](O)[C@@H]1OP(=O)(O)O
- 3-oxo-2-(cis-2'-pentenyl)-cyclopentane-1-(3R-hydroxyhexanoyl)-CoA (MNXM1106939; metacycM:CPD-11523), C37H56N7O19P3S, charge -4, SMILES CC/C=C\C[C@@H]1C(=O)CC[C@@H]1CCC[C@H](O)CC(=O)SCCNC(=O)CCNC(=O)[C@H](O)C(C)(C)COP(=O)([O-])OP(=O)([O-])OC[C@H]1O[C@@H](N2C=NC3=C2N=CN=C3N)[C@H](O)[C@@H]1OP(=O)([O-])[O-]
- H(+) (MNXM1; mnx:PROTON), H, charge 1, SMILES [H+]
- NAD(+) (MNXM8; chebi:57540), C21H26N7O14P2, charge -1, SMILES NC(=O)C1=CC=C[N+]([C@@H]2O[C@H](COP(=O)([O-])OP(=O)([O-])OC[C@H]3O[C@@H](N4C=NC5=C4N=CN=C5N)[C@H](O)[C@@H]3O)[C@@H](O)[C@H]2O)=C1
EC numbers: 1.1.1; 1.1.1.35 (3-hydroxyacyl-CoA dehydrogenase)

The same reaction in each source database:
- MetaCyc RXN-10702: 3-oxo-2-(cis-2'-pentenyl)-cyclopentane-1-(3R-hydroxyhexanoyl)-CoA + NAD+ => 3-oxo-2-(cis-2'-pentenyl)-cyclopentane-1-(3-oxohexanoyl)-CoA + NADH + H+
- ModelSEED rxn21065 (RXN-10702.c): NAD + OPC6-3-hydroxyacyl-CoA = NADH + H+ + OPC6-3-ketoacyl-CoA
- ModelSEED rxn28160 (RXN-10702.x): NAD + OPC6-3-hydroxyacyl-CoA = NADH + H+ + OPC6-3-ketoacyl-CoA
